Organism: Mus musculus

Receptors in cell-cell communication lists:
1. Siglec1 (Sialoadhesin): listed by Baccin 2020, ConnectomeDB2025, LIANA mouse consensus, NicheNet v1; membrane ligand; curators' verdict: correct; PMID 11238599
2. Icam1 (Intercellular adhesion molecule 1): listed by OmniPath ligrecextra; most lists have ligand and receptor the other way round; PMID 1683685
3. Sele (E-selectin): listed by NicheNet v1; predicted

Ligand: Spn
Protein name: Leukosialin